Terpenoid biosynthesis in Streptantibioticus cattleyicolor (strain ATCC 35852 / DSM 46488 / JCM 4925 / NBRC 14057 / NRRL 8057) (Streptomyces cattleya)

Class: Secondary metabolite biosynthesis

Member: Cattleyene synthase, gene SCATT_p16530, UniProt F8JK18, EC 4.2.3.225
  (2E,6E,10E)-geranylgeranyl diphosphate => cattleyene + diphosphate [RHEA:78987] PMID:31034729, PMID:35819825
  Cofactors: Mg(2+)
  Function: Diterpene synthase that catalyzes the conversion of geranylgeranyl diphosphate (GGPP) to cattleyene (PubMed:31034729, PubMed:35819825). Cannot use geranyl diphosphate (GPP), farnesyl diphosphate (FPP) and geranylfarnesyl diphosphate (GFPP) (PubMed:31034729).
  Evidence for the pathway: curator inference (PMID:31034729)
